EC 1.8.98.7: cysteine-type anaerobic sulfatase-maturating enzyme (BRENDA)
Reaction: S-adenosyl-L-methionine + a [sulfatase]-L-cysteine + H2O = a [sulfatase]-3-oxo-L-alanine + 5'-deoxyadenosine + L-methionine + hydrogen sulfide
Class: Oxidoreductases > Acting on a sulfur group of donors > With other, known, physiological acceptors
Synonyms: anaerobic sulfatase-maturating enzyme, anSME, anSMEcpe, AtsB, Cys-type anaerobic sulfatase-maturating enzyme, nSMEcpe

Protein in Clostridium perfringens: CPE0635 (Q8XMQ3) [Grove 2013]; CPF_0616 (Q0TTH1) [Benjdia 2007, Benjdia 2008, Goldman 2013]
Substrates and products in Clostridium perfringens: Ac-YTAVPSCIPSRASILTGM + S-adenosyl-L-methionine + dithionite -> Ac-YTAVPS-3-oxo-L-Ala-IPSRASILTGM + L-methionine + 5'-deoxyadenosine + sulfur dioxide + hydrogen sulfide (a flavodoxin/flavodoxin reductase/NADPH system may substitute for dithionite) [Grove 2013]; Ac-YYTSPMCAPARSMLLTGN + S-adenosyl-L-methionine -> Ac-YYTSPM-3-oxo-L-Ala-APARSMLLTGN + L-methionine + 5'-deoxyadenosine + sulfur dioxide + hydrogen sulfide (a flavodoxin/flavodoxin reductase/NADPH system may substitute for dithionite) [Grove 2013]; Ac-YYTSPMSAPARSMLLTGN + S-adenosyl-L-methionine -> Ac-YYTSPM3-oxo-L-Ala-APARSMLLTGN + L-methionine + 5'-deoxyadenosine (a flavodoxin/flavodoxin reductase/NADPH system may substitute for dithionite) [Grove 2013]; Ac-YYTSPMSeCAPARSMLLTGN + S-adenosyl-L-methionine -> Ac-YYTSPM-3-oxo-L-Ala-APARSMLLTGN + L-methionine + 5'-deoxyadenosine + sulfur dioxide + hydrogen selenide (a flavodoxin/flavodoxin reductase/NADPH system may substitute for dithionite) [Grove 2013]; Ac-YYTSPMTAPARSMLLTGN + S-adenosyl-L-methionine -> Ac-YYTSPM-(2S)-2-amino-3-oxobutanoyl-APARSMLLTGN + L-methionine + 5'-deoxyadenosine + sulfur dioxide + H2O (a flavodoxin/flavodoxin reductase/NADPH system may substitute for dithionite) [Grove 2013]; the enzme also perfoms the reaction of the Ser-type anaerobic sulfatase-maturating enzyme, converting a serine residue of sulfatase into a 3-oxo-L-alanine residue. The post-translational modification of sulfatases, i.e. the creation of a 3-oxo-L-alanine (i.e. Calpha-formylglycine) residue from a cysteine or serine is vital for the proper function of sulfatases. No reaction with Ac-YYTSPM(allo)TAPARSMLLTGN [Grove 2013]; Ac-FENAYTAVPSCIASRASILTMSQ-NH2 + S-adenosyl-L-methionine + dithionite -> Ac-FENAYTAVPS-3-oxo-L-Ala-IASRASILTMSQ-NH2 + L-methionine + 5'-deoxyadenosine + sulfur dioxide + hydrogen sulfide [Benjdia 2007]; the enzyme converts a cysteine residue of arylsulfatase into a 3-oxo-L-alanine residue. The post-translational modification of sulfatases, i.e. the creation of a 3-oxo-L-alanine (i.e. Calpha-formylglycine) residue from a cysteine or serine is vital for the proper function of sulfatases [Benjdia 2007, Benjdia 2008]; Ac-FENAYTAVPSCIASRASILTGMS-NH2 + S-adenosyl-L-methionine + reduced acceptor -> Ac-FENAYTAVPS-3-oxo-L-Ala-IASRASILTGMS-NH2 + L-methionine + 5'-deoxyadenosine + acceptor + hydrogen sulfide [Benjdia 2008]
Metals and ions in Clostridium perfringens: [4Fe-4S]2+ cluster (three [4Fe-4S]2+ clusters per enzyme molecule) [Grove 2013]; [4Fe-4S] cluster [Benjdia 2007, Benjdia 2008, Goldman 2013]
Function in Clostridium perfringens: metabolism (involved in the pathway of sulfatase oxidation) [Grove 2013]; metabolism (involved in the maturation of sulfatases) [Benjdia 2007, Benjdia 2008, Goldman 2013]
Variants in Clostridium perfringens: C15A/C19A/C22A (less stable than wild-type enzyme, loss of one of the three [4Fe-4S]2+ clusters) [Grove 2013]
Subunits in Clostridium perfringens: monomer (1* 45740, deduced form the molecular weight of the enzyme/substrate complex) [Grove 2013]
Molecular weight in Clostridium perfringens: 45740 Da (gel filtration) [Grove 2013]
Storage in Clostridium perfringens: -80°C, 50 mM potassium HEPES, pH 7.5, 500 mM KCl, 10 mM DTT, and 30% glycerol [Grove 2013]; -80°C, 0.1 M Tris-HCl buffer, pH 7, 150 mM KCl and 5 mM DTT, anaerobic conditions [Benjdia 2007]
Crystal structure in Clostridium perfringens: crystal structure at 1.6-1.8 A resolution [Goldman 2013]
Cloning in Clostridium perfringens: expressed in Escherichia coli BL21(DE3) [Grove 2013, Benjdia 2008]; expressed in Escherichia coli [Benjdia 2007, Goldman 2013]
Purification in Clostridium perfringens: Ni-NTA Sepharose and Superdex S200HR chromatography [Benjdia 2007]
Names used in Clostridium perfringens: anaerobic sulfatase-maturating enzyme [Grove 2013, Benjdia 2007, Benjdia 2008]; nSMEcpe [Grove 2013]; anSME [Benjdia 2007, Benjdia 2008]; anSMEcpe [Goldman 2013]

Protein in Klebsiella pneumoniae: atsB (Q9X758) [Grove 2008]
Substrates and products in Klebsiella pneumoniae: the enzme also perfoms the reaction of the Ser-type anaerobic sulfatase-maturating enzyme, converting a serine residue of sulfatase into a 3-oxo-L-alanine residue. The post-translational modification of sulfatases, i.e. the creation of a 3-oxo-L-alanine (i.e. Calpha-formylglycine) residue from a cysteine or serine is vital for the proper function of sulfatases. No reaction with Tyr-Tyr-Thr-Ser-Pro-Met-Ala-Ala-Pro-Ala-Arg-Ser-Met-Leu-Leu-Thr-Gly-Asn-COOH. No reaction with Tyr-Tyr-Thr-Ser-Pro-Met-Ala-Ala-Pro-Ala-Arg-Ser-Met-Leu-Leu-Thr-Gly-Asn-COOH [Grove 2008]; Tyr-Tyr-Thr-Ser-Pro-Met-Cys-Ala-Pro-Ala-Arg-Ser-Met-Leu-Leu-Thr-Gly-Asn + S-adenosyl-L-methionine -> Tyr-Tyr-Thr-Ser-Pro-Met-3-oxo-L-Ala-Ala-Pro-Ala-Arg-Ser-Met-Leu-Leu-Thr-Gly-Asn + L-methionine + 5'-deoxyadenosine + sulfur dioxide + hydrogen sulfide (a flavodoxin/flavodoxin reductase/NADPH system may substitute for dithionite with higly reduced activity) [Grove 2008]
Metals and ions in Klebsiella pneumoniae: [4Fe-4S]2+ cluster (three [4Fe-4S]2+ clusters per enzyme moelcule) [Grove 2008]
Function in Klebsiella pneumoniae: metabolism (involved in the pathway of sulfatase oxidation) [Grove 2008]
Localisation in Klebsiella pneumoniae: periplasm [Grove 2008]
Storage in Klebsiella pneumoniae: -80°C, 50 mM potassium HEPES, pH 7.5, 500 mM KCl, 10 mM DTT, and 30% glycerol [Grove 2008]
Cloning in Klebsiella pneumoniae: expressed in Escherichia coli BL21(DE3) [Grove 2008]
Purification in Klebsiella pneumoniae: immobilized metal affinity chromatography under an atmosphere of nitrogen [Grove 2008]
Names used in Klebsiella pneumoniae: anaerobic sulfatase-maturating enzyme [Grove 2008]; AtsB [Grove 2008]

Protein in Clostridium perfringens type A: CPE0635 (Q8XMQ3) [Grove 2013]
Substrates and products in Clostridium perfringens type A: Ac-YTAVPSCIPSRASILTGM + S-adenosyl-L-methionine + dithionite -> Ac-YTAVPS-3-oxo-L-Ala-IPSRASILTGM + L-methionine + 5'-deoxyadenosine + sulfur dioxide + hydrogen sulfide (a flavodoxin/flavodoxin reductase/NADPH system may substitute for dithionite) [Grove 2013]; Ac-YYTSPMCAPARSMLLTGN + S-adenosyl-L-methionine -> Ac-YYTSPM-3-oxo-L-Ala-APARSMLLTGN + L-methionine + 5'-deoxyadenosine + sulfur dioxide + hydrogen sulfide (a flavodoxin/flavodoxin reductase/NADPH system may substitute for dithionite) [Grove 2013]; Ac-YYTSPMSAPARSMLLTGN + S-adenosyl-L-methionine -> Ac-YYTSPM3-oxo-L-Ala-APARSMLLTGN + L-methionine + 5'-deoxyadenosine (a flavodoxin/flavodoxin reductase/NADPH system may substitute for dithionite) [Grove 2013]; Ac-YYTSPMSeCAPARSMLLTGN + S-adenosyl-L-methionine -> Ac-YYTSPM-3-oxo-L-Ala-APARSMLLTGN + L-methionine + 5'-deoxyadenosine + sulfur dioxide + hydrogen selenide (a flavodoxin/flavodoxin reductase/NADPH system may substitute for dithionite) [Grove 2013]; the enzme also perfoms the reaction of the Ser-type anaerobic sulfatase-maturating enzyme, converting a serine residue of sulfatase into a 3-oxo-L-alanine residue. The post-translational modification of sulfatases, i.e. the creation of a 3-oxo-L-alanine (i.e. Calpha-formylglycine) residue from a cysteine or serine is vital for the proper function of sulfatases. No reaction with Ac-YYTSPM(allo)TAPARSMLLTGN [Grove 2013]

Protein in Klebsiella pneumoniae ATCC 700721D: atsB (Q9X758) [Grove 2008]
Substrates and products in Klebsiella pneumoniae ATCC 700721D: the enzme also perfoms the reaction of the Ser-type anaerobic sulfatase-maturating enzyme, converting a serine residue of sulfatase into a 3-oxo-L-alanine residue. The post-translational modification of sulfatases, i.e. the creation of a 3-oxo-L-alanine (i.e. Calpha-formylglycine) residue from a cysteine or serine is vital for the proper function of sulfatases. No reaction with Tyr-Tyr-Thr-Ser-Pro-Met-Ala-Ala-Pro-Ala-Arg-Ser-Met-Leu-Leu-Thr-Gly-Asn-COOH. No reaction with Tyr-Tyr-Thr-Ser-Pro-Met-Ala-Ala-Pro-Ala-Arg-Ser-Met-Leu-Leu-Thr-Gly-Asn-COOH [Grove 2008]; Tyr-Tyr-Thr-Ser-Pro-Met-Cys-Ala-Pro-Ala-Arg-Ser-Met-Leu-Leu-Thr-Gly-Asn + S-adenosyl-L-methionine -> Tyr-Tyr-Thr-Ser-Pro-Met-3-oxo-L-Ala-Ala-Pro-Ala-Arg-Ser-Met-Leu-Leu-Thr-Gly-Asn + L-methionine + 5'-deoxyadenosine + sulfur dioxide + hydrogen sulfide (a flavodoxin/flavodoxin reductase/NADPH system may substitute for dithionite with higly reduced activity) [Grove 2008]

References:
[Grove 2008] Grove, T.L.; Lee, K.H.; St Clair, J.; Krebs, C.; Booker, S.J. In vitro characterization of AtsB, a radical SAM formylglycine-generating enzyme that contains three [4Fe-4S] clusters (2008), Biochemistry, 47, 7523-7538.
[Grove 2013] Grove, T.L.; Ahlum, J.H.;Quin, R.M.; Lanz, N.D.; Radle, M.I.; Krebs, C.; Booker, S.J. Further Characterization of Cys-Type and Ser-Type Anaerobic Sulfatase Maturating Enzymes Suggests a Commonality in Mechanism of Catalysis (2013), Biochemistry, 52, 2874-2887.
[Benjdia 2007] Benjdia, A.; Leprince, J.; Guillot, A.; Vaudry, H.; Rabot, S.; Berteau, O. Anaerobic sulfatase-maturating enzymes: radical SAM enzymes able to catalyze in vitro sulfatase post-translational modification (2007), J. Am. Chem. Soc., 129, 3462-3463.
[Benjdia 2008] Benjdia, A.; Subramanian, S.; Leprince, J.; Vaudry, H.; Johnson, M.K.; Berteau, O. Anaerobic sulfatase-maturating enzymes, first dual substrate radical S-adenosylmethionine enzymes (2008), J. Biol. Chem., 283, 17815-26.
[Goldman 2013] Goldman, P.J.; Grove, T.L.; Sites, L.A.; McLaughlin, M.I.; Booker, S.J.; Drennan, C.L. X-ray structure of an AdoMet radical activase reveals an anaerobic solution for formylglycine posttranslational modification (2013), Proc. Natl. Acad. Sci. USA, 110, 8519-8524.